RGS12: pathway-derived functional interactions
Reactome functional interaction network. Organism: Homo sapiens.

RGS12 acts on [catalysis, same complex, shared input] GNAI1, GNAI2, GNAI3.
RGS12 acts on [catalysis] GNAO1.
RGS12 is functionally linked, without direction, to [same complex, shared input] GNAT3.